EC 2.1.1.212: 2,7,4'-trihydroxyisoflavanone 4'-O-methyltransferase (BRENDA)
Reaction: S-adenosyl-L-methionine + 2,4',7-trihydroxyisoflavanone = S-adenosyl-L-homocysteine + 2,7-dihydroxy-4'-methoxyisoflavanone
Class: Transferases > Transferring one-carbon groups > Methyltransferases
Synonyms: 2-hydroxyisoflavanone 4'-O-methyltransferase, HI4'OMT, HI4'OMT/HM3OMT, HMM1, MtIOMT5, S-adenosyl-L-methionine: 2-hydroxyisoflavanone 4'-O-methyltransferase, SAM: 2,7,4'-trihydroxyisoflavanone 4'-O-methyltransferase, SAM:2,7,4'-trihydroxyisoflavanone 4'-O-methyltransferase
KEGG pathways: Isoflavonoid biosynthesis
MetaCyc pathways: formononetin biosynthesis

Protein in Medicago truncatula: HI4'OMT (Q29U70) [Deavours 2006, Liu 2006]
Natural substrates and products in Medicago truncatula: S-adenosyl-L-methionine + 2,7,4'-trihydroxyisoflavanone -> S-adenosyl-L-homocysteine + 2,7-dihydroxy-4'-methoxyisoflavanone [Liu 2006]
Substrates and products in Medicago truncatula: low activity with dihydrodaidzein. 4'-Methoxy, 7-methoxy, and 4',7-dimethoxy products are formed in the reaction with dihydrodaidzein. No activity with: 6,7,4'-trihydroxyisoflavone, 6,7'-dihydroxy,4'-methoxyisoflavone, 7,3',4'-trihydroxyisoflavone, daidzein, genistein, glycitein, coumestrol, apigenin, 7,4'-dihydroxyflavone and myricetin [Deavours 2006]; S-adenosyl-L-methionine + 2,7,4'-trihydroxyisoflavanone -> S-adenosyl-L-homocysteine + 2,7-dihydroxy-4'-methoxyisoflavanone [Deavours 2006]; S-adenosyl-L-methionine + 2,7,4'-trihydroxyisoflavanone -> S-adenosyl-L-homocysteine + 2,7-dihydroxy-4'-methoxyisoflavanone (the bifunctional enzyme also catalyzes the 3-O-methylation of (+)-6a-hydroxymaackiain, with slightly lower catalytic efficiency) [Liu 2006]
KM in Medicago truncatula: 0.0733 mM for 2,7,4'-trihydroxyisoflavanone (pH 8.0, 30°C) [Liu 2006]; 0.0998 mM for S-adenosyl-L-methionine (pH 8.0, 30°C) [Liu 2006]
kcat/KM in Medicago truncatula: 334 mM-1 s-1 for 2,7,4'-trihydroxyisoflavanone (pH 8.0, 30°C) [Liu 2006]
pH optimum in Medicago truncatula: 7.4 (assay at) [Deavours 2006]; 8 (assay at) [Liu 2006]
Temperature optimum in Medicago truncatula: 30 °C (assay at) [Deavours 2006, Liu 2006]
Crystal structure in Medicago truncatula: crystallized from a polyethylene glycol precipitant containing 2.5 mM of the reaction product S-adenosyl-L-homocysteine, 2.5 A resolution [Liu 2006]
Cloning in Medicago truncatula: expression in Escherichia coli [Deavours 2006, Liu 2006]
Names used in Medicago truncatula: MtIOMT5 [Deavours 2006]; HI4'OMT/HM3OMT (bifunctional enzyme) [Liu 2006]

Protein in Glycyrrhiza echinata: HI4'OMT (Q84KK6) [Akashi 2003, Akashi 2006, Akashi 2000]
Natural substrates and products in Glycyrrhiza echinata: S-adenosyl-L-methionine + 2,7,4'-trihydroxyisoflavanone -> S-adenosyl-L-homocysteine + 2,7-dihydroxy-4'-methoxyisoflavanone (the enzyme is involved in formononetin biosynthesis in legumes) [Akashi 2003]; S-adenosyl-L-methionine + 2,7,4'-trihydroxyisoflavanone -> S-adenosyl-L-homocysteine + 2,7-dihydroxy-4'-methoxyisoflavanone [Akashi 2006]; S-adenosyl-L-methionine + 2,7,4'-trihydroxyisoflavanone -> S-adenosyl-L-homocysteine + 2,7-dihydroxy-4'-methoxyisoflavanone (the enzyme is involved in formononetin biosynthesis) [Akashi 2000]
Substrates and products in Glycyrrhiza echinata: no activity with daidzein [Akashi 2003]; S-adenosyl-L-methionine + 2,7,4'-trihydroxyisoflavanone -> S-adenosyl-L-homocysteine + 2,7-dihydroxy-4'-methoxyisoflavanone [Akashi 2003, Akashi 2000]; S-adenosyl-L-methionine + 2,7,4'-trihydroxyisoflavanone -> S-adenosyl-L-homocysteine + 2,7-dihydroxy-4'-methoxyisoflavanone (HI4'OMT shows efficiencies (relative Vmax/Km) for the 4'-O-methylation of 2,7,4'-trihydroxyisoflavanone 20 times higher than for the 3-O-methylation of (+)-6a-hydroxymaackiain, respectively) [Akashi 2006]
KM in Glycyrrhiza echinata: 0.003 mM for 2,7,4'-trihydroxyisoflavanone (pH 7.5, 30°C) [Akashi 2006]
Specific activity in Glycyrrhiza echinata: 49.2 µmol/min/mg (30°C, pH 7.5) [Akashi 2003]
Cloning in Glycyrrhiza echinata: expression in Escherichia coli [Akashi 2003, Akashi 2006]
Purification in Glycyrrhiza echinata: partial [Akashi 2003]
Names used in Glycyrrhiza echinata: HI4'OMT [Akashi 2003, Akashi 2006]; SAM:2,7,4'-trihydroxyisoflavanone 4'-O-methyltransferase [Akashi 2003]; S-adenosyl-L-methionine: 2-hydroxyisoflavanone 4'-O-methyltransferase [Akashi 2006]

Protein in Glycyrrhiza uralensis: studied in [Mochida 2017]
Natural substrates and products in Glycyrrhiza uralensis: S-adenosyl-L-methionine + 2,4',7-trihydroxyisoflavanone -> S-adenosyl-L-homocysteine + 2,7-dihydroxy-4'-methoxyisoflavanone [Mochida 2017]
Substrates and products in Glycyrrhiza uralensis: the bifunctionally enzyme typically converts daidzein to formononetin or genistein to biochanin A (reaction of EC 2.1.1.46) [Mochida 2017]
Cofactors in Glycyrrhiza uralensis: S-adenosyl-L-methionine [Mochida 2017]
Function in Glycyrrhiza uralensis: evolution (a synteny block among Cicer arietinum chromosome 6 (inverted), Glycyrrhiza uralensis scaffold 00721 and Medicago truncatula chromosome 4, which includes genes involved in isoflavonoid biosynthesis (7-IOMT, CYP93C and HI4OMT), overview) [Mochida 2017]; metabolism (the enzyme is involved in the isoflavonoid biosynthesis together with 2-hydroxyisoflavanone synthase (CYP93C) and isoflavone-7-O-methyltransferase (7-IOMT), forming a cluster on the scaffold of the liquorice genome. The second gene in the cluster encodes the enzyme 2,7,4'-trihydroxyisoflavanone 4'-O-methyltransferase/isoflavone 4'-O-methyltransferase, i.e. HI4OMT (ECs 2.1.1.212 and 2.1.1.46), which typically converts daidzein to formononetin or genistein to biochanin A) [Mochida 2017]
Names used in Glycyrrhiza uralensis: 2,7,4'-trihydroxyisoflavanone 4'-O-methyltransferase/isoflavone 4'-O-methyltransferase [Mochida 2017]; HI4OMT [Mochida 2017]; see also EC 2.1.1.46 [Mochida 2017]

Protein in Pisum sativum: studied in [Akashi 2006, Kaimoyo 2008]
Natural substrates and products in Pisum sativum: S-adenosyl-L-methionine + 2,7,4'-trihydroxyisoflavanone -> S-adenosyl-L-homocysteine + 2,7-dihydroxy-4'-methoxyisoflavanone (in pea, HMM1 is the equivalent of the HI4'OMT found in other legumes and is involved in formononetin biosynthesis) [Akashi 2006]; S-adenosyl-L-methionine + 2,7,4'-trihydroxyisoflavanone -> S-adenosyl-L-homocysteine + 2,7-dihydroxy-4'-methoxyisoflavanone [Kaimoyo 2008]
Substrates and products in Pisum sativum: S-adenosyl-L-methionine + 2,7,4'-trihydroxyisoflavanone -> S-adenosyl-L-homocysteine + 2,7-dihydroxy-4'-methoxyisoflavanone (HMM1 shows efficiencies (relative Vmax/Km) for the 4'-O-methylation of 2,7,4'-trihydroxyisoflavanone 4 times higher than for the 3-O-methylation of (+)-6a-hydroxymaackiain) [Akashi 2006]
KM in Pisum sativum: 0.003 mM for 2,7,4'-trihydroxyisoflavanone (pH 7.5, 30°C) [Akashi 2006]
Cloning in Pisum sativum: expression in Escherichia coli [Akashi 2006]
Names used in Pisum sativum: HMM1 [Akashi 2006]; S-adenosyl-L-methionine: 2-hydroxyisoflavanone 4'-O-methyltransferase [Akashi 2006]

Protein in Astragalus membranaceus: var. mongholicus, from Inner Mongolia Seeds Administration Station Inner Mongolia, China, and further cultivated in pots [Xu 2011]
Natural substrates and products in Astragalus membranaceus: S-adenosyl-L-methionine + 2,7,4'-trihydroxyisoflavanone -> S-adenosyl-L-homocysteine + 2,7-dihydroxy-4'-methoxyisoflavanone [Xu 2011]
Cofactors in Astragalus membranaceus: S-adenosyl-L-methionine [Xu 2011]
Function in Astragalus membranaceus: metabolism (2,7-dihydroxy-4'-O-methoxy-isoflavanone is converted to formononetin, calycosin and calycosin-7-O-beta-D-glucoside via a series of reactions in the calycosin-7-O-beta-D-glucoside pathway. The 2,7,4'-trihydroxyisoflavanone is probably more easily caught by 2-hydroxyisoflavanone 4'-O-methyltransferase and hence provides more precursors for formononetin than being converted to daidzein, overview) [Xu 2011]
Source tissue in Astragalus membranaceus: leaf [Xu 2011]
Names used in Astragalus membranaceus: 2-hydroxyisoflavanone 4'-O-methyltransferase [Xu 2011]; HI4'OMT [Xu 2011]

Protein in Lotus japonicus: HI4'OMT (Q84KK4) [Akashi 2003]
Natural substrates and products in Lotus japonicus: S-adenosyl-L-methionine + 2,7,4'-trihydroxyisoflavanone -> S-adenosyl-L-homocysteine + 2,7-dihydroxy-4'-methoxyisoflavanone (the enzyme is involved in formononetin biosynthesis in legumes) [Akashi 2003]
Substrates and products in Lotus japonicus: S-adenosyl-L-methionine + 2,7,4'-trihydroxyisoflavanone -> S-adenosyl-L-homocysteine + 2,7-dihydroxy-4'-methoxyisoflavanone [Akashi 2003]
Cloning in Lotus japonicus: expression in Escherichia coli [Akashi 2003]
Names used in Lotus japonicus: HI4'OMT [Akashi 2003]; SAM: 2,7,4'-trihydroxyisoflavanone 4'-O-methyltransferase [Akashi 2003]

Protein in Glycyrrhiza echinata AK-1: HI4'OMT (Q84KK6) [Akashi 2000]
Natural substrates and products in Glycyrrhiza echinata AK-1: S-adenosyl-L-methionine + 2,7,4'-trihydroxyisoflavanone -> S-adenosyl-L-homocysteine + 2,7-dihydroxy-4'-methoxyisoflavanone (the enzyme is involved in formononetin biosynthesis) [Akashi 2000]
Substrates and products in Glycyrrhiza echinata AK-1: S-adenosyl-L-methionine + 2,7,4'-trihydroxyisoflavanone -> S-adenosyl-L-homocysteine + 2,7-dihydroxy-4'-methoxyisoflavanone [Akashi 2000]

References:
[Akashi 2003] Akashi, T.; Sawada, Y.; Shimada, N.; Sakurai, N.; Aoki, T.; Ayabe, S. cDNA cloning and biochemical characterization of S-adenosyl-L-methionine:2,7,4'-trihydroxyisoflavanone 4'-O-methyltransferase, a critical enzyme of the legume isoflavonoid phytoalexin pathway (2003), Plant Cell Physiol., 44, 103-112.
[Akashi 2006] Akashi, T.; VanEtten, H.D.; Sawada, Y.; Wasmann, C.C.; Uchiyama, H.; Ayabe, S. Catalytic specificity of pea O-methyltransferases suggests gene duplication for (+)-pisatin biosynthesis (2006), Phytochemistry, 67, 2525-2530.
[Deavours 2006] Deavours, B.E.; Liu, C.J.; Naoumkina, M.A.; Tang, Y.; Farag, M.A.; Sumner, L.W.; Noel, J.P.; Dixon, R.A. Functional analysis of members of the isoflavone and isoflavanone O-methyltransferase enzyme families from the model legume Medicago truncatula (2006), Plant Mol. Biol., 62, 715-733.
[Kaimoyo 2008] Kaimoyo, E.; VanEtten, H. Inactivation of pea genes by RNAi supports the involvement of two similar O-methyltransferases in the biosynthesis of (+)-pisatin and of chiral intermediates with a configuration opposite that found in (+)-pisatin (2008), Phytochemistry, 69, 76-87.
[Akashi 2000] Akashi, T.; Sawada, Y.; Aoki, T.; Ayabe, S. New scheme of the biosynthesis of formononetin involving 2,7,4'-trihydroxyisoflavanone but not daidzein as the methyl acceptor (2000), Biosci. Biotechnol. Biochem., 64, 2276-2279.
[Liu 2006] Liu, C.J.; Deavours, B.E.; Richard, S.B.; Ferrer, J.L. Blount, J.W.; Huhman, D.; Dixon, R.A.; Noel, J.P.: Structural basis for dual functionality of isoflavonoid O-methyltransferases in the evolution of plant defense responses (2006), Plant Cell, 18, 3656-3669.
[Xu 2011] Xu, R.Y.; Nan, P.; Yang, Y.; Pan, H.; Zhou, T.; Chen, J. Ultraviolet irradiation induces accumulation of isoflavonoids and transcription of genes of enzymes involved in the calycosin-7-O-?-d-glucoside pathway in Astragalus membranaceus Bge. var. mongholicus (Bge.) Hsiao (2011), Physiol. Plant., 142, 265-273.
[Mochida 2017] Mochida, K.; Sakurai, T.; Seki, H.; Yoshida, T.; Takahagi, K.; Sawai, S.; Uchiyama, H.; Muranaka, T.; Saito, K. Draft genome assembly and annotation of Glycyrrhiza uralensis, a medicinal legume (2017), Plant J., 89, 181-194 .